Regulon: CelR regulon
Species: Streptococcus mutans UA159
Database: RegPrecise 3
Biological process: Cellobiose utilization
Effector: CelB, cellobiose-specific PTS component EIIB; HPr, phosphocarrier protein
Regulator family: BglG
Regulator locus tag: SMU.1599
Regulog: CelR - Streptococcaceae
Regulator type: Transcription factor
Regulation mode: repressor
Size: 5 genes in 1 operons
Method: comparative genomics reconstruction; positions are relative to the first gene's start codon

Regulated operons:
Operon celB-celR-celA-PF06570-celD
  Site: TTCCGTTTTCAATACGGAAA at -92 (score 5.3)
  celB (SMU.1600): Cellobiose-specific PTS, component EIIB
  celR (SMU.1599): Cellobiose utilization transcriptional regulator CelR, BglG family
  celA (SMU.1598): Cellobiose-specific PTS, component EIIA
  PF06570 (SMU.1597c): Hypothetical membrane protein, PF06570 family
  celD (SMU.1596): Cellobiose-specific PTS, component EIIC
